diethylamine dinitric oxide adduct
Mus musculus, Comparative Toxicogenomics Database, MeSH C087229

Effects on cell and tissue processes:
- diethylamine dinitric oxide adduct affects cGMP biosynthetic process, in Thalamus, Ventral Thalamic Nuclei (PMID 17561940)
- diethylamine dinitric oxide adduct affects the reaction [1-Methyl-3-isobutylxanthine affects cGMP biosynthetic process], in Thalamus, Ventral Thalamic Nuclei (PMID 17561940)
- diethylamine dinitric oxide adduct affects the reaction [9-(2-hydroxy-3-nonyl)adenine affects cGMP biosynthetic process], in Thalamus, Ventral Thalamic Nuclei (PMID 17561940)
